19-(4-hydroxyphenyl)nonadecanoyl-5'-AMP + holo-[(phenol)carboxyphthiodiolenone synthase] = 19-(4-hydroxyphenyl)nonadecanoyl-[(phenol)carboxyphthiodiolenone synthase] + AMP + H(+)
Rhea reaction RHEA:55732

Left side:
- 19-(4-hydroxyphenyl)nonadecanoyl-5'-AMP [19-(4-hydroxyphenyl)nonadecanoyl-AMP(1−)]: CHEBI:91235; formula C35H53N5O9P, charge -1; SMILES Nc1ncnc2c1ncn2[C@@H]1O[C@H](COP(=O)([O-])OC(=O)CCCCCCCCCCCCCCCCCCc2ccc(O)cc2)[C@@H](O)[C@H]1O
- holo-[(phenol)carboxyphthiodiolenone synthase]: GENERIC:14271; reactive part O-(pantetheine-4'-phosphoryl)-L-serine residue (CHEBI:64479)
Right side:
- 19-(4-hydroxyphenyl)nonadecanoyl-[(phenol)carboxyphthiodiolenone synthase]: GENERIC:14273; reactive part O-(S-19-(4-hydroxyphenyl)-nonadecanoylpantetheine-4'-phosphoryl)serine residue (CHEBI:133301)
- AMP [adenosine 5'-monophosphate(2−)]: CHEBI:456215; formula C10H12N5O7P, charge -2; SMILES Nc1ncnc2c1ncn2[C@@H]1O[C@H](COP(=O)([O-])[O-])[C@@H](O)[C@H]1O
- H(+) [hydron]: CHEBI:15378; formula H, charge 1; SMILES [H+]
Reaction SMILES (left to right): NC1=NC=NC2=C1/N=C\N2[C@@H]1O[C@H](COP(=O)([O-])OC(=O)CCCCCCCCCCCCCCCCCCC2=CC=C(O)C=C2)[C@@H](O)[C@H]1O.*N[C@@H](COP(=O)([O-])OCC(C)(C)[C@@H](O)C(=O)NCCC(=O)NCCS)C(*)=O>>*N[C@@H](COP(=O)([O-])OCC(C)(C)[C@@H](O)C(=O)NCCC(=O)NCCSC(=O)CCCCCCCCCCCCCCCCCCC1=CC=C(O)C=C1)C(*)=O.NC1=NC=NC2=C1N=CN2[C@@H]1O[C@H](COP(=O)([O-])[O-])[C@@H](O)[C@H]1O.[H+]
Status: approved, chemically balanced.
Cross-references: MetaCyc RXN-18536; KEGG R11925
Comment: RHEA:55732 part of RHEA:55728

Literature: PMID:25561717, PMID:20553505
